Regulon: S15 regulon
Species: Vibrio angustum S14
Database: RegPrecise 3
Biological process: Ribosome biogenesis
Regulator family: RF00114
Regulog: S15 - Vibrionales
Regulator type: RNA regulatory element
Size: 1 genes in 1 operons
Method: comparative genomics reconstruction; positions are relative to the first gene's start codon

Regulated operons:
Operon rpsO
  Element: GGGTGTCGGCTGAAT... at -63 (score 87.1)
  rpsO (VAS14_07319): SSU ribosomal protein S15p (S13e)
